EC 2.7.10.2: non-specific protein-tyrosine kinase (BRENDA) (part 20 of 31)

Post-translational modification (continued):
- phosphoprotein (G-protein coupled receptor PAC1 regulates the tyrosine phosphorylation of isoform PYK2 in NCI-H838 nonsmall cell lung cancer cells. PYK2 phosphorylation is dependent upon Ca2+. The ability of PAC1 to regulate PYK2 is dependent on phospholipase and Src, and partially dependent on proteinkinase C); Homo sapiens [Moody 2012]
- phosphoprotein (Hck and Lyn perform autophosphorylation for activation); Homo sapiens [Chong 2006]
- phosphoprotein (IL-3 stimulation results in the rapid and specific tyrosine phosphorylation of Jak2); Mus musculus [Silvennoinen 1993]
- phosphoprotein (Jak2 can be phosphorylated on Y1 and Y2 only when two Jak2 molecules are associated with the same complex (receptor or/and SH2-Bbeta mediated). Once Y2 is phosphorylated, the catalytic efficiency of that Jak2 molecule increases substantially); Homo sapiens [Barua 2009]
- phosphoprotein (Lyn is activated by phosphorylation); Pseudomonas aeruginosa [Kannan 2006]
- phosphoprotein (PTKs are regulated by reversible tyrosine phosphorylation); Homo sapiens [Calvert-Evers 2003]
- phosphoprotein (PYK2 is phosphorylated for activation involving the vascular endothelial growth factor, while tyrosine kinase Akt is phosphorylated by PYK2 for activation of the Akt signaling pathway overview); Mus musculus [Matsui 2007]
- phosphoprotein (Pyk2 performs essential autophosphorylation at Tyr402, this phosphorylation step is not essential in case of FRGFR3 activation by phosphorylation through Pyk2, overview); Homo sapiens [Meyer 2004]
- phosphoprotein (Src-family protein tyrosine kinases SFK are regulated by activation through autophosphorylation of their kinase domain and by inhibition through phosphorylation of their regulatory tyrosine residue near the C-terminus by e.g. Csk and Chk, recognition and phosphorylation mechanisms, overview); Homo sapiens [Chong 2005]
- phosphoprotein (Syk is activated by phosphorylation); Homo sapiens [Shi 2006]
- phosphoprotein (Syk is phosphorylated in Francisella-infected cells); Mus musculus, Homo sapiens [Parsa 2008]
- phosphoprotein (Tec family tyrosine kinase is activated by tyrosine phosphorylation in the activation loop, a transphosphorylation mechanism is used for further acivation in the SH3 domain, specific phosphorylation at conserved residues, i.e. Tyr223 of Btk, Tyr180 of Itk, Tyr215 of Bmx, and Tyr206 of Tec, autophosphorylation or phosphorylation by family members, but not of other non-family SH3-domains, proline-rich consensus sequences, overview); Homo sapiens [Nore 2003]
- phosphoprotein (Y785 and Y813 in JAK3 and JAK2 respectively are prominent sites of autophosphorylation); Mus musculus, Homo sapiens [Pesu 2008]
- phosphoprotein (ZAP-70 associates with T cell antigen receptor zeta chain and undergoes tyrosine phosphorylation following TCR stimulation); Homo sapiens [Chan 1992]
- phosphoprotein (ZAP-70 is phosphorylated by Lck, Fyn, and c-Abl protein tyrosine kinases at Y319, and possibly at Y319, leads to ZAP-70 activation via phosphorylation at Y493 of the activation loop, mechanism); Homo sapiens [Brdicka 2005]
- phosphoprotein (activation of JAK2 by phosphorylation at sites Y1007 and Y1008 of the activation loop structure); Homo sapiens [Lucet 2006]
- phosphoprotein (autophosphorylation); Rattus norvegicus, Homo sapiens [Okano 1991, Mahabeleshwar 2003b]
- phosphoprotein (c-Abl performs autophosphorylation, the N-terminal cap structure is phosphorylated at Ser69, phosphate binding site structure without positively charged residues); Homo sapiens [Nagar 2006]
- phosphoprotein (enzyme autophosphorylates at Tyr416 the activation loop for activation, inhibition of Src by phosphorylation at the regulatory tyrosine Tyr527 residue by the C-terminal Src kinase Csk, phosphorylation sites, detailed overview); Homo sapiens [Roskoski 2004]
- phosphoprotein (enzyme autophosphorylates at the activation loop for activation, inhibition by phosphorylation at the regulatory tyrosine residue, phosphorylation sites, detailed overview); Gallus gallus, Rous sarcoma virus [Roskoski 2004]
- phosphoprotein (enzyme is likely myristoylated and regulated by phosphorylation); Hydra vulgaris [Bosch 1989]
- phosphoprotein (full activation requires autophosphorylation at a tyrosine residue located in the kinase domain); Mus musculus, Rattus norvegicus [Tsuda 2008]
- phosphoprotein (fyn is activated by phosphorylation); Homo sapiens [Tang 2007]
- phosphoprotein (normal activation of the ABL1 proteins requires phosphorylation); Mus musculus, Homo sapiens [Walz 2008]
- phosphoprotein (phosphorylation at Y66 and Y1893, which are in consensus sequences appropriate for binding to the Fyn SH2 domain after phosphorylation, are both required for optimal binding and regulation by Fyn); Homo sapiens [Beacham 2007]
- phosphoprotein (phosphorylation by other kinases and autophosphorylation); Mus musculus [Jongstra-Bilen 2008]
- phosphoprotein (phosphorylation by other kinases and autophosphorylation at Tyr223 of Btk); Mus musculus [Jongstra-Bilen 2008]
- phosphoprotein (phosphorylation of JAK1 and JAK2, can be inhibited by curcumin); Homo sapiens [Kim 2003b]
- phosphoprotein (phosphorylation of the activation loop is required for Jak2 activity, the enzyme shows multiple activation stages, phosphorylation by e.g. the Jak2-modifying protein SH2B-b, and by autophosphorylation); Drosophila melanogaster, Homo sapiens [Wallace 2006]
- phosphoprotein (phosphorylation of the activation loop, especially at Tyr1007, is essential for Jak2 activity, the enzyme shows multiple activation stages, phosphorylation by e.g. the Jak2-modifying protein SH2B-b, and by autophosphorylation); Mus musculus [Wallace 2006]
- phosphoprotein (phosphorylation regulates the enzyme activity, the enzyme is phosphorylated at the activation loop); eukaryota [Adams Joseph 2003]
- phosphoprotein (regulation by phosphorylation of the activation loop, decreases ATP binding and substrate binding, enhances the phosphotransfer rate); eukaryota [Adams 2001]
- phosphoprotein (regulation of Lck by phosphorylation at Tyr505 by C-terminal Scr protein-tyrosine kinase which inhibits the enzyme); Homo sapiens [Mahabeleshwar 2003a]
- phosphoprotein (several sites in the catalytic domain are phosphorylated); Arabidopsis thaliana [Horn 1994]
- phosphoprotein (the PH domain is important in the process of Btk activation which localises Btk to the membrane through its interaction with phosphatidylinositol 3,4,5-triphosphate); Homo sapiens [Doyle 2007]
- phosphoprotein (the Yes kinase performs autophosphorylation); Danio rerio [Tsai 2005]
- phosphoprotein (the enzyme is activated and translocated upon phosphorylation at tyrosines, and also performs autophosphorylation); Mus musculus [Angelucci 2007]
- phosphoprotein (the enzyme is activated by phosphorylation, and also performs autophosphorylation); Homo sapiens [Kemble 2006]
- phosphoprotein (the enzyme is activated upon phosphorylation and translocated from cytoplasm to the nucleus, phosphorylation of FAK at Tyr576 and Tyr577, and of PYK2 at Tyr579 and Tyr580, the enzyme also performs autophosphorylation); Homo sapiens [Angelucci 2007]
- phosphoprotein (the enzyme is activated via phosphorylation at the activation loop, also by autophosphorylation); Mus musculus [Frenzel 2006]
- phosphoprotein (the enzyme performs autophosphorylation); Saccharomyces cerevisiae [Zhu 2000]
- phosphoprotein (the enzyme performs autophosphorylation at tyrosine residues); Homo sapiens [Kasprzycka 2006]
- phosphoprotein (tyrosine autophosphorylation of BCR/ABL kinase); Mus musculus [Anastasiadou 2003]
- phosphoprotein (tyrosine autophosphorylation of BCR/ABL kinase at Tyr177); Homo sapiens [Anastasiadou 2003]
- side-chain modification (activation by phosphorylation, p190MET kinase is constitutively phosphorylated on Tyr in a gastric carcinoma cell line GTL16); Homo sapiens [Peters 1990]
- side-chain modification (palmitoylation may play an important role in the localization and function of Src family protein tyrosine kinases); Mus musculus [Koegl 1994]
- side-chain modification (palmitoylation of an amino-terminal cysteine motif of protein tyrosine kinase mediates interaction with glycosyl-phosphatidylinositol-anchored proteins); Mus musculus [Shenoy-Scaria 1993]
- side-chain modification (phosphorylation of Tyr531 in the carboxy-terminal chymotryptic peptide of the fyn protein); Homo sapiens [Peters 1990]
- side-chain modification (pp60-c-src is phosphorylated on Ser and Tyr. It is likely that these phosphorylations serve to regulate the function pp60c-src); Gallus gallus [Smart 1981]
- side-chain modification (pp60c-src is phosphorylated at Ser12 in vivo under certain conditions, probably by protein kinase C); Gallus gallus [Gould 1985]
- side-chain modification (protein expressed in Schizosaccharomyces pombe is a mixture of unphosphorylated, 80%, and mono-phosphorylated, 20%, species. The mono-phosphorylated form is phosphorylated either at Tyr416 or at Tyr436); Gallus gallus [Weijland 1996]

Variants:
- Abl-PP harbors mutations in prolines 242 and 249 in theSH2kinase linker domain, which are mutated to glutamic acid, rendering Abl in a constitutively active state; Homo sapiens [Tanos 2006]
- Btk-deficient bone marrow-derived macrophages secrete decreased levels of IL-10 in response to multiple TLR ligands, compared with wild-type cells, overview; Mus musculus [Schmidt 2006]
- Csk is essential for mouse embryonic development, Csk knock-out mice dye at early stages of embryogenesis around embryonic day 10, Csk deficiency in mouse embryonic fibroblast cells blocks cell migration induced by lysophosphatidic acid through G protein-coupled receptors, by platelet-derived growth factor and epidermal growth factor through receptor tyrosine kinases, and by serum, molecular mechanism, phenotype, overview; Mus musculus [McGarrigle 2006]
- PYK2-deficient phenotype with reduced vasodilatation, response to NO, and neovessel formation, detailed overview; Mus musculus [Matsui 2007]
- Syk silencing in TNP1-cells by siRNA interference leads to inhibition of lipopolysaccharide-induced responses in the cells, and to downregulation of IL-6 and IL-8 release, overview; Homo sapiens [Ulanova 2007]
- Tyk2 mutations are associated with autosomal recessive hyperimmunoglobulin E or Job’s syndrome; Homo sapiens [Pesu 2008]
- a gain-of-function mutant fps/fes transgene, i.e. fpsMF, encoding an activated Fps/Fes variant, i.e. MFps, is constructed, tissue-specific expression in mice, mutant mice show reduced peripheral erythrocytes and accumulation of immature erythroid precursors displaying increased survival, activation of the mutant enzyme by erythropoietin and stem cell factor leads to increased STAT5A/B activation and reduced ERK1/2 phosphorylation; Mus musculus [Sangrar 2004]
- a mutated form of c-Abl, in which the N-terminal cap and two other key contacts in the autoinhibited state are deleted, exists in an extended array of the SH3, SH2, and kinase domains. This alternative conformation of Abl is likely to prolong the active state of the kinase by preventing it from returning to the autoinhibited state, overview; Homo sapiens [Nagar 2006]
- construction of Fyn brain knockout mice, brain-derived neurotrophic factor BDNF-induced TrkB, Akt, and PLCgamma phosphorylation is affected in Fyn knock-out neurons, phenotype, overview; Mus musculus [Pereira 2007]
- construction of Fyn/Yes and Wnt11 knockout mutants, activity profiling and phenotype analysis, overview; Danio rerio [Lemeer 2007]
- construction of a Pyk2 mutant Pyk2-DELTAKIN lacking the kinase domain resulting in loss of interaction and phosphorylation activity with FGFR3; Homo sapiens [Meyer 2004]
- construction of a residue-339-deletion mutant; Homo sapiens [Lin 2003]
- construction of a transcription factor TEL-Jak2 fusion chimeric protein, leading to increase in nuclear factor IkappaB and growthfactor-independent cell proliferation, overview; Homo sapiens [Wallace 2006]
- construction of a yeast tribrid system for analysis of interaction between Fyn, DNA-bound substrate, and Grb2-SH2 domain, fluorescent reporter gene assay, overview; Homo sapiens [Clark 2005]
- construction of chimeric mutant Fes by exchanging the wild-type SH2 domain for the SH2 domains of v-Src, Fps, or p120 Ras, construction of deletion mutants lacking either the first or the second coiled-coil motifs eliminating tyrosine kinase activity and causing growth arrest of yeast cells; Homo sapiens [Takashima 2003]
- construction of mutants DSH3 and DSH2 lacking the SH3 and SH2 domains, respectively, the mutants show decreased binding to phosphorylation sites of substrates compared to the wild-type enzyme, mutant DSH2 also shows reduced phosphorylation activity; Homo sapiens [Lin 2005a]
- deletion of SH2-kinase linker residues V177-Y184 reduces the catalytic activity of Csk to 20% of wild-type enzyme activity; Homo sapiens [Mikkola 2003]
- downregulation of Abl expression by siRNA expression in NIH 3T3 cells reduces Src-mT-induced foci; Mus musculus [Sirvent 2007]
- endothelial cells lacking FAK fail to form bridging complex between integrins and fibrillar chains; Homo sapiens [Angelucci 2007]
- enzyme deletion or mutation, e.g. in a dominant negative mutant or in Lyn-deficient bone marrow-derived mast cells, prevents internalization of the organism into host cells and affects induction of inflammatory cytokines and apoptosis; Pseudomonas aeruginosa [Kannan 2006]
- expression and a two-step purification procedure for the doubly tagged full-length expression construct, H6-FL-TYK-2-FLAG. In the presence of ATP and a peptide substrate, H6-FL-TYK-2-FLAG shows a marked lag in phosphopeptide product formation, while the wild-type shows no such lag. The lag can be eliminated by ATP pretreatment. The potencies of several nanomolar inhibitors are similar for TYK-2 KD and H6-FL-TYK-2-FLAG. However, these same inhibitors are about 1000 times less potent inhibiting the autophosphorylation of H6-FL-TYK-2-FLAG than they are inhibiting the phosphorylation of a peptide substrate modeled after the activation loop sequence of wild-type TYK-2; Homo sapiens [Emmons 2012]
- expression of siRNA of Syk or the domainant-negative Syk mutat DN-Syk in HL-60 cells leads to inhibition of phagocytosis, overview; Homo sapiens [Shi 2006]
- gene replacement knockout mutations of genes wzc and etk in strain W3110 using a one-step-inactivation PCR-based method, revealing that Wzc is not essential, but Etk is essential for polymyxin resistance, overview; Escherichia coli K-12 [Lacour 2006]
- generation of mutants of the protein-tyrosine kinase pp56lck that have single amino acid substitutions within the area surrounding the conserved residue Lys-273 in subdomain II. When compared with wild-type pp56lck, these mutants display profound reductions in their phosphotransfer efficiencies and small differences in their affinities for ATP; Mus musculus [Carrera 1993]
- homozygous knock-out mice with mutational inactivated Fps and Fer protein-tyrosine kinases are viable and shows reduced fertility, and deregulated hematopoiesis with elevated neutrophils, erythrocytes, and platelets, but reduced overall bone marrow cellularity, overview; Mus musculus [Senis 2003]
- impact of siRNA-mediated Brk depletion on malignant T cells constitutively expressing the kinase, Brk depletion reproducibly inhibits proliferation of all three malignant T-cell lines; Homo sapiens [Kasprzycka 2006]
- knockout fak-/- mice show a heavily compromised phenotype with complete absence of the cardiovascular system and early embryonic lethality, enzyme-deficient endothelial cells shows reduced migration, as well as decreased cell proliferation and survival in vivo; Mus musculus [Angelucci 2007]
- loss of the phosphorylation site at Tyr531 may contribute to the transforming abilities of carboxy-terminal deletion mutants of the fyn protein; Homo sapiens [Peters 1990]
- mutant lacking the C-terminal noncatalytic region has about a 10fold higher kinase activity in vitro and, when expressed in HeLa cells, induces punctate actin aggregates in the cytoplasm and unusual condensation and fragmentation of nuclei, followed by apoptosis; Rattus norvegicus, Homo sapiens [Toshima 2001]
- mutant lacking the SH4 domain; Homo sapiens [Ikeda 2008]
- mutations and translocations in the JAK genes leading to constitutively active JAK proteins are associated with a variety of hematopoietic malignancies, including the myeloproliferative disorders (JAK2), acute lymphoblastic leukemia (JAK2), acute myeloid leukemia (JAK2, JAK1), acute megakaryoblastic leukemia (JAK2, JAK3) and T-cell precursor acute lymphoblastic leukemia (JAK1), loss-of-function mutations of JAK3 and TYK2 lead to immunodeficiency; Homo sapiens [Vainchenker 2008]
- overexpression of constitutively active Fyn Y530F mutant localized at both ends of F-actin bundles triggers stress fiber formation, gene silencing of Fyn by siRNA expression or expression of dominant negative Fyn mutant K298M inhibit actin stress fiber formation in fibroblasts; Homo sapiens [Xu 2007]
- siRNA Syk knockout, overview, preparation of a stem loop rat aerosolized Syk antisense-liposome complexes leading to downregulation of airway inflammatory responses, overview; Rattus norvegicus [Ulanova 2007]
- temperature-sensitive mutants of the lck tyrosine protein kinase; Mus musculus [Hurley 1992]
- A356N (the mutation increases enzyme activity); Homo sapiens [Badger 2016]
- A433T naturally occuring mutation in kinase ABL1 of chronic myeloid leukemia patients; Homo sapiens [Cortes 2007]
- C616Y (the JAK2 mutation is associated with polycythemia vera); Homo sapiens [Walz 2008]
- C618R (the JAK2 mutation is associated with polycythemia vera); Homo sapiens [Walz 2008]
- D276A (site-directed mutagenesis, reduced activity with substrates poly(Glu4-Tyr) and [kdSrc kinase]-L-tyrosine compared to the wild-type enzyme); Homo sapiens [Lee 2003]
- D276G naturally occuring mutation in kinase ABL1 of chronic myeloid leukemia patients; Homo sapiens [Cortes 2007]
- D332A (site-directed mutagenesis of Csk in the DFG motif in front of the activation loop leads to complete loss of kinase activity); Homo sapiens [Lin 2003]
- D344A (site-directed mutagenesis of Csk in the activation loop, mutant shows slightly increased activity with kdSrc and slightly reduced activity with poly(Glu4-Tyr) as substrates compared to the wild-type enzyme); Homo sapiens [Lin 2003]
- D382N (site-directed mutagenesis, catalytically inactive mutant); Homo sapiens [Nagar 2006]
- D518A (site-directed mutagenesis of Src, the mutant enzyme shows reduced interaction with the Csk and reduced inactivation by Csk); Homo sapiens [Lee 2006]
- D518E (site-directed mutagenesis of Src, the mutant enzyme shows reduced interaction with the Csk and reduced inactivation by Csk); Homo sapiens [Lee 2006]
- D518G (site-directed mutagenesis of Src, the mutant enzyme shows reduced interaction with the Csk and reduced inactivation by Csk); Homo sapiens [Lee 2006]
- D518N (site-directed mutagenesis of Src, the mutant enzyme shows reduced interaction with the Csk and reduced inactivation by Csk); Homo sapiens [Lee 2006]
- D620E (the JAK2 mutation is associated with myeloproliferative syndrome and polycythemia vera); Homo sapiens [Walz 2008]
- D639Y (missense mutation in the SH1 domain, cG2078->T); Homo sapiens [Lopez-Herrera 2007]
- dN541-R544 (deletion in the SH1 domain, cG1513-G1794); Homo sapiens [Lopez-Herrera 2007]
- dW281-G325 (deletion in the SH2 domain, cG1003-G1137); Homo sapiens [Lopez-Herrera 2007]
- E-selectin-induced alpha(L)beta(2) integrin-mediated rolling is abolished in syk-/- mice bone marrow, neutrophil recruitment in a thioglycollate-induced peritonitis model is almost completely inhibited, overview; Mus musculus [Zarbock 2007]
- E1025D (the mutation causes a complete ts phenotype); Fujinami sarcoma virus [Chen 1986]
- E225K (naturally occurring mutation in the BCR/ABL kinase leading to resistance against inhibitor imatinib mesylate in vivo and in cell culture in vitro); Homo sapiens [Anastasiadou 2003]
- E225V (naturally occurring mutation in the BCR/ABL kinase leading to resistance against inhibitor imatinib mesylate in cell culture in vitro); Homo sapiens [Anastasiadou 2003]
- E255K (naturally occuring Abl mutant, the mutant is inhibitor imatinib-resistant); Homo sapiens [Tauchi 2006]
- E255K naturally occuring mutation in kinase ABL1 of chronic myeloid leukemia patients; Homo sapiens [Cortes 2007]
- E300A (site-directed mutagenesis, reduced activity with substrates poly(Glu4-Tyr) and [kdSrc kinase]-L-tyrosine compared to the wild-type enzyme); Homo sapiens [Lee 2003]

References:
[Gould 1985] Gould, K.L.; Woodgett, J.R.; Cooper, J.A.; Buss, J.E.; Shalloway, D.; Hunter, T. Protein kinase C phosphorylates pp60src at a novel site (1985), Cell, 42, 849-857.
[Smart 1981] Smart, J.E.; Oppermann, H.; Czernilofsky, A.P.; Purchio, A.F.; Erikson, R.L.; Bishop, J.M. Characterization of sites for tyrosine phosphorylation in the transforming protein of Rous sarcoma virus (pp60v-src) and its normal cellular homologue (pp60c-src) (1981), Proc. Natl. Acad. Sci. USA, 78, 6013-6017.
[Weijland 1996] Weijland, A.; Neubauer, G.; Courtneidge, S.A.; Mann, M.; Wierenga, R.K.; Superti-Furga, G. The purification and characterization of the catalytic domain of Src expressed in Schizosaccharomyces pombe. Comparison of unphosphorylated and tyrosine phosphorylated species (1996), Eur. J. Biochem., 240, 756-764.
[Chen 1986] Chen, L.H.; Hatada, E.; Wheatley, W.; Lee, W.H. Single amino acid substitution, from Glu1025 to Asp, of the fps oncogenic protein causes temperature sensitivity in transformation and kinase activity (1986), Virology, 155, 106-119.
[Carrera 1993] Carrera, A.C.; Alexandrov, K.; Roberts, T.M. The conserved lysine of the catalytic domain of protein kinases is actively involved in the phosphotransfer reaction and not required for anchoring ATP (1993), Proc. Natl. Acad. Sci. USA, 90, 442-446.
[Hurley 1992] Hurley, T.R.; Amrein, K.E.; Sefton, B.M. Creation and characterization of temperature-sensitive mutants of the lck tyrosine protein kinase (1992), J. Virol., 66, 7406-7413.
[Koegl 1994] Koegl, M.; Zlatkine, P.; Ley, S.C.; Courtneidge, S.A.; Magee, A.I. Palmitoylation of multiple Src-family kinases at a homologous N-terminal motif (1994), Biochem. J., 303, 749-753.
[Shenoy-Scaria 1993] Shenoy-Scaria, A.M.; Gauen, L.K.; Kwong, J.; Shaw, A.S.; Lublin, D.M. Palmitylation of an amino-terminal cysteine motif of protein tyrosine kinases p56lck and p59fyn mediates interaction with glycosyl-phosphatidylinositol-anchored proteins (1993), Mol. Cell. Biol., 13, 6385-6392.
[Peters 1990] Peters, D.J.; McGrew, B.R.; Perron, D.C.; Liptak, L.M.; Laudano, A.P. In vivo phosphorylation and membrane association of the fyn proto-oncogene product in IM-9 human lymphoblasts (1990), Oncogene, 5, 1313-1319.
[Bosch 1989] Bosch, T.C.; Unger, T.F.; Fisher, D.A.; Steele, R.E. Structure and expression of STK, a src-related gene in the simple metazoan Hydra attenuata (1989), Mol. Cell. Biol., 9, 4141-4151.
[Chan 1992] Chan, A.C.; Iwashima, M.; Turck, C.W.; Weiss, A. ZAP-70: a 70 kd protein-tyrosine kinase that associates with the TCR zeta chain (1992), Cell, 71, 649-662.
[Okano 1991] Okano, Y.; Sugimoto, Y.; Fukuoka, M.; Matsui, A.; Nagata, K.; Nozawa, Y. Identification of rat cDNA encoding hck tyrosine kinase from megakaryocytes (1991), Biochem. Biophys. Res. Commun., 181, 1137-1144.
[Silvennoinen 1993] Silvennoinen, O.; Witthuhn, B.A.; Quelle, F.W.; Cleveland, J.L.; Yi, T.; Ihle, J.N. Structure of the murine Jak2 protein-tyrosine kinase and its role in interleukin 3 signal transduction (1993), Proc. Natl. Acad. Sci. USA, 90, 8429-8433.
[Adams Joseph 2003] Adams Joseph, A. Activation loop phosphorylation and catalysis in protein kinases: is there functional evidence for the autoinhibitor model? (2003), Biochemistry, 42, 601-607.
[Adams 2001] Adams, J.A. Kinetic and catalytic mechanisms of protein kinases (2001), Chem. Rev., 101, 2271-2290.
[Horn 1994] Horn, M.A.; Walker, J.C. Biochemical properties of the autophosphorylation of RLK5, a receptor-like protein kinase from Arabidopsis thaliana (1994), Biochim. Biophys. Acta, 1208, 65-74.
[Toshima 2001] Toshima, J.; Toshima, J.Y.; Takeuchi, K.; Mori, R.; Mizuno, K. Cofilin phosphorylation and actin reorganization activities of testicular protein kinase 2 and its predominant expression in testicular Sertoli cells (2001), J. Biol. Chem., 276, 31449-31458.
[Roskoski 2004] Roskoski, R.Jr. Src protein-tyrosine kinase structure and regulation (2004), Biochem. Biophys. Res. Commun., 324, 1155-1164.
[Takashima 2003] Takashima, Y.; Delfino, F.J.; Engen, J.R.; Superti-Furga, G.; Smithgall, T.E. Regulation of c-Fes tyrosine kinase activity by coiled-coil and SH2 domains: analysis with Saccharomyces cerevisiae (2003), Biochemistry, 42, 3567-3574.
[Lin 2005a] Lin, X.; Ayrapetov, M.K.; Lee, S.; Parang, K.; Sun, G. Probing the communication between the regulatory and catalytic domains of a protein tyrosine kinase, Csk (2005), Biochemistry, 44, 1561-1567.
[Nore 2003] Nore, B.F.; Mattsson, P.T.; Antonsson, P.; Backesjo, C.M.; Westlund, A.; Lennartsson, J.; Hansson, H.; Low, P.; Ronnstrand, L.; Smith, C.I. Identification of phosphorylation sites within the SH3 domains of Tec family tyrosine kinases (2003), Biochim. Biophys. Acta, 1645, 123-132.
[Chong 2005] Chong, Y.P.; Ia, K.K.; Mulhern, T.D.; Cheng, H.C. Endogenous and synthetic inhibitors of the Src-family protein tyrosine kinases (2005), Biochim. Biophys. Acta, 1754, 210-220.
[Lucet 2006] Lucet, I.S.; Fantino, E.; Styles, M.; Bamert, R.; Patel, O.; Broughton, S.E.; Walter, M.; Burns, C.J.; Treutlein, H.; Wilks, A.F.; Rossjohn, J. The structural basis of Janus kinase 2 inhibition by a potent and specific pan-Janus kinase inhibitor (2006), Blood, 107, 176-183.
[Clark 2005] Clark, D.D.; Peterson, B.R. Fluorescence-based cloning of a protein tyrosine kinase with a yeast tribrid system (2005), ChemBioChem, 6, 1442-1448.
[Anastasiadou 2003] Anastasiadou, E.; Schwaller, J. Role of constitutively activated protein tyrosine kinases in malignant myeloproliferative disorders: an update (2003), Curr. Opin. Hematol., 10, 40-48.
[Tsai 2005] Tsai, W.B.; Zhang, X.; Sharma, D.; Wu, W.; Kinsey, W.H. Role of Yes kinase during early zebrafish development (2005), Dev. Biol., 277, 129-141.
[Senis 2003] Senis, Y.A.; Craig, A.W.; Greer, P.A. Fps/Fes and Fer protein-tyrosine kinases play redundant roles in regulating hematopoiesis (2003), Exp. Hematol., 31, 673-681.
[Sangrar 2004] Sangrar, W.; Gao, Y.; Bates, B.; Zirngibl, R.; Greer, P.A. Activated Fps/Fes tyrosine kinase regulates erythroid differentiation and survival (2004), Exp. Hematol., 32, 935-945.
[Mikkola 2003] Mikkola, E.T.; Bergman, M. Conserved hydrophobicity in the SH2-kinase linker is required for catalytic activity of Csk and CHK (2003), FEBS Lett., 544, 11-14.
[Lin 2003] Lin, X.; Lee, S.; Sun, G. Functions of the activation loop in Csk protein-tyrosine kinase (2003), J. Biol. Chem., 278, 24072-24077.
[Mahabeleshwar 2003a] Mahabeleshwar, G.H.; Kundu, G.C. Tyrosine kinase p56lck regulates cell motility and nuclear factor kappaB-mediated secretion of urokinase type plasminogen activator through tyrosine phosphorylation of IkappaBalpha following hypoxia/reoxygenation (2003), J. Biol. Chem., 278, 52598-52612.
[Mahabeleshwar 2003b] Mahabeleshwar, G.H.; Kundu, G.C. Syk, a protein-tyrosine kinase, suppresses the cell motility and nuclear factor kappa B-mediated secretion of urokinase type plasminogen activator by inhibiting the phosphatidylinositol 3'-kinase activity in breast cancer cells (2003), J. Biol. Chem., 278, 6209-6221.
[Meyer 2004] Meyer, A.N.; Gastwirt, R.F.; Schlaepfer, D.D.; Donoghue, D.J. The cytoplasmic tyrosine kinase Pyk2 as a novel effector of fibroblast growth factor receptor 3 activation (2004), J. Biol. Chem., 279, 28450-28457.
[Kim 2003b] Kim, H.Y.; Park, E.J.; Joe, E.H.; Jou, I. Curcumin suppresses Janus kinase-STAT inflammatory signaling through activation of Src homology 2 domain-containing tyrosine phosphatase 2 in brain microglia (2003), J. Immunol., 171, 6072-6079.
[Calvert-Evers 2003] Calvert-Evers, J.L.; Hammond, K.D. Temporal variations in protein tyrosine kinase activity in leukaemic cells: response to all-trans retinoic acid (2003), Mol. Cell. Biochem., 245, 23-30.
[Brdicka 2005] Brdicka, T.; Kadlecek, T.A.; Roose, J.P.; Pastuszak, A.W.; Weiss, A. Intramolecular regulatory switch in ZAP-70: analogy with receptor tyrosine kinases (2005), Mol. Cell. Biol., 25, 4924-4933.
[Zhu 2000] Zhu, H.; Klemic, J.F.; Chang, S.; Bertone, P.; Casamayor, A.; Klemic, K.G.; Smith, D.; Gerstein, M.; Reed, M.A.; Snyder, M. Analysis of yeast protein kinases using protein chips (2000), Nat. Genet., 26, 283-289.
[Lee 2003] Lee, S.; Lin, X.; Nam, N.H.; Parang, K.; Sun, G. Determination of the substrate-docking site of protein tyrosine kinase C-terminal Src kinase (2003), Proc. Natl. Acad. Sci. USA, 100, 14707-14712.
[Kasprzycka 2006] Kasprzycka, M.; Majewski, M.; Wang, Z.J.; Ptasznik, A.; Wysocka, M.; Zhang, Q.; Marzec, M.; Gimotty, P.; Crompton, M.R.; Wasik, M.A. Expression and oncogenic role of Brk (PTK6/Sik) protein tyrosine kinase in lymphocytes (2006), Am. J. Pathol., 168, 1631-1641.
[Kemble 2006] Kemble, D.J.; Wang, Y.H.; Sun, G. Bacterial expression and characterization of catalytic loop mutants of SRC protein tyrosine kinase (2006), Biochemistry, 45, 14749-14754.
[Shi 2006] Shi, Y.; Tohyama, Y.; Kadono, T.; He, J.; Shahjahan Miah, S.M.; Hazama, R.; Tanaka, C.; Tohyama, K.; Yamamura, H. Protein-tyrosine kinase Syk is required for pathogen engulfment in complement-mediated phagocytosis (2006), Blood, 107, 4554-4562.
[Cortes 2007] Cortes, J.; Jabbour, E.; Kantarjian, H.; Yin, C.C.; Shan, J.; Obrien, S.; Garcia-Manero, G.; Giles, F.; Breeden, M.; Reeves, N.; Wierda, W.G.; Jones, D. Dynamics of BCR-ABL kinase domain mutations in chronic myeloid leukemia after sequential treatment with multiple tyrosine kinase inhibitors (2007), Blood, 110, 4005-4011.
[Wallace 2006] Wallace, T.A.; Sayeski, P.P. Jak2 tyrosine kinase: a mediator of both housekeeping and ligand-dependent gene expression? (2006), Cell Biochem. Biophys., 44, 213-222.
[Tang 2007] Tang, X.; Feng, Y.; Ye, K. Src-family tyrosine kinase fyn phosphorylates phosphatidylinositol 3-kinase enhancer-activating Akt, preventing its apoptotic cleavage and promoting cell survival (2007), Cell Death Differ., 14, 368-377.
[Matsui 2007] Matsui, A.; Okigaki, M.; Amano, K.; Adachi, Y.; Jin, D.; Takai, S.; Yamashita, T.; Kawashima, S.; Kurihara, T.; Miyazaki, M.; Tateishi, K.; Matsunaga, S.; Katsume, A.; Honshou, S.; Takahashi, T.; Matoba, S.; Kusaba, T.; Tatsumi, T.; Matsubara, H. Central role of calcium-dependent tyrosine kinase PYK2 in endothelial nitric oxide synthase-mediated angiogenic response and vascular function (2007), Circulation, 116, 1041-1051.
[Angelucci 2007] Angelucci, A.; Bologna, M. Targeting vascular cell migration as a strategy for blocking angiogenesis: the central role of focal adhesion protein tyrosine kinase family (2007), Curr. Pharm. Des., 13, 2129-2145.
[Frenzel 2006] Frenzel, K.; Wallace, T.A.; McDoom, I.; Xiao, H.D.; Capecchi, M.R.; Bernstein, K.E.; Sayeski, P.P. A functional Jak2 tyrosine kinase domain is essential for mouse development (2006), Exp. Cell Res., 312, 2735-2744.
[Xu 2007] Xu, D.; Kishi, H.; Kawamichi, H.; Kajiya, K.; Takada, Y.; Kobayashi, S. Involvement of Fyn tyrosine kinase in actin stress fiber formation in fibroblasts (2007), FEBS Lett., 581, 5227-5233.
[Zarbock 2007] Zarbock, A.; Lowell, C.A.; Ley, K. Spleen tyrosine kinase Syk is necessary for E-selectin-induced alpha(L)beta(2) integrin-mediated rolling on intercellular adhesion molecule-1 (2007), Immunity, 26, 773-783.
[Tauchi 2006] Tauchi, T.; Ohyashiki, K. The second generation of BCR-ABL tyrosine kinase inhibitors (2006), Int. J. Hematol., 83, 294-300.
[McGarrigle 2006] McGarrigle, D.; Shan, D.; Yang, S.; Huang, X.Y. Role of tyrosine kinase Csk in G protein-coupled receptor- and receptor tyrosine kinase-induced fibroblast cell migration (2006), J. Biol. Chem., 281, 10583-10588.
[Tanos 2006] Tanos, B.; Pendergast, A.M. Abl tyrosine kinase regulates endocytosis of the epidermal growth factor receptor (2006), J. Biol. Chem., 281, 32714-32723.
[Chong 2006] Chong, Y.P.; Chan, A.S.; Chan, K.C.; Williamson, N.A.; Lerner, E.C.; Smithgall, T.E.; Bjorge, J.D.; Fujita, D.J.; Purcell, A.W.; Scholz, G.; Mulhern, T.D.; Cheng, H.C. C-terminal Src kinase-homologous kinase (CHK), a unique inhibitor inactivating multiple active conformations of Src family tyrosine kinases (2006), J. Biol. Chem., 281, 32988-32999.
[Lee 2006] Lee, S.; Ayrapetov, M.K.; Kemble, D.J.; Parang, K.; Sun, G. Docking-based substrate recognition by the catalytic domain of a protein tyrosine kinase, C-terminal Src kinase (Csk) (2006), J. Biol. Chem., 281, 8183-8189.
[Doyle 2007] Doyle, S.L.; Jefferies, C.A.; Feighery, C.; Oneill, L.A. Signaling by Toll-like receptors -8 and -9 requires Brutons tyrosine kinase (2007), J. Biol. Chem., 282, 36953-36960.
[Ulanova 2007] Ulanova, M.; Asfaha, S.; Stenton, G.; Lint, A.; Gilbertson, D.; Schreiber, A.; Befus, D. Involvement of Syk protein tyrosine kinase in LPS-induced responses in macrophages (2007), J. Endotoxin Res., 13, 117-125.
[Schmidt 2006] Schmidt, N.W.; Thieu, V.T.; Mann, B.A.; Ahyi, A.N.; Kaplan, M.H. Brutons tyrosine kinase is required for TLR-induced IL-10 production (2006), J. Immunol., 177, 7203-7210.
[Beacham 2007] Beacham, D.; Ahn, M.; Catterall, W.A.; Scheuer, T. Sites and molecular mechanisms of modulation of Na(V)1.2 channels by Fyn tyrosine kinase (2007), J. Neurosci., 27, 11543-11551.
[Pereira 2007] Pereira, D.B.; Chao, M.V. The tyrosine kinase Fyn determines the localization of TrkB receptors in lipid rafts (2007), J. Neurosci., 27, 4859-4869.
[Nagar 2006] Nagar, B.; Hantschel, O.; Seeliger, M.; Davies, J.M.; Weis, W.I.; Superti-Furga, G.; Kuriyan, J. Organization of the SH3-SH2 unit in active and inactive forms of the c-Abl tyrosine kinase (2006), Mol. Cell, 21, 787-798.
[Lopez-Herrera 2007] Lopez-Herrera, G.; Berron-Ruiz, L.; Mogica-Martinez, D.; Espinosa-Rosales, F.; Santos-Argumedo, L. Characterization of Brutons tyrosine kinase mutations in Mexican patients with X-linked agammaglobulinemia (2007), Mol. Immunol., 45, 1094-1098.
[Sirvent 2007] Sirvent, A.; Boureux, A.; Simon, V.; Leroy, C.; Roche, S. The tyrosine kinase Abl is required for Src-transforming activity in mouse fibroblasts and human breast cancer cells (2007), Oncogene, 26, 7313-7323.
[Lemeer 2007] Lemeer, S.; Jopling, C.; Naji, F.; Ruijtenbeek, R.; Slijper, M.; Heck, A.J.; den Hertog, J. Protein-tyrosine kinase activity profiling in knock down zebrafish embryos (2007), PLoS ONE, 7, 581.
[Lacour 2006] Lacour, S.; Doublet, P.; Obadia, B.; Cozzone, A.J.; Grangeasse, C. A novel role for protein-tyrosine kinase Etk from Escherichia coli K-12 related to polymyxin resistance (2006), Res. Microbiol., 157, 637-641.
[Kannan 2006] Kannan, S.; Audet, A.; Knittel, J.; Mullegama, S.; Gao, G.F.; Wu, M. Src kinase Lyn is crucial for Pseudomonas aeruginosa internalization into lung cells (2006), Eur. J. Immunol., 36, 1739-1752.
[Ikeda 2008] Ikeda, K.; Nakayama, Y.; Togashi, Y.; Obata, Y.; Kuga, T.; Kasahara, K.; Fukumoto, Y.; Yamaguchi, N. Nuclear localization of Lyn tyrosine kinase mediated by inhibition of its kinase activity (2008), Exp. Cell Res., 314, 3392-3404.
[Tsuda 2008] Tsuda, M.; Tozaki-Saitoh, H.; Masuda, T.; Toyomitsu, E.; Tezuka, T.; Yamamoto, T.; Inoue, K. Lyn tyrosine kinase is required for P2X(4) receptor upregulation and neuropathic pain after peripheral nerve injury (2008), Glia, 56, 50-58.
[Jongstra-Bilen 2008] Jongstra-Bilen, J.; Puig Cano, A.; Hasija, M.; Xiao, H.; Smith, C.I.; Cybulsky, M.I. Dual functions of Brutons tyrosine kinase and Tec kinase during Fcgamma receptor-induced signaling and phagocytosis (2008), J. Immunol., 181, 288-298.
[Parsa 2008] Parsa, K.V.; Butchar, J.P.; Rajaram, M.V.; Cremer, T.J.; Tridandapani, S. The tyrosine kinase Syk promotes phagocytosis of Francisella through the activation of Erk (2008), Mol. Immunol., 45, 3012-3021.
[Pesu 2008] Pesu, M.; Laurence, A.; Kishore, N.; Zwillich, S.H.; Chan, G.; O‘Shea, J.J. Therapeutic targeting of Janus kinases (2008), Immunol. Rev., 223, 132-142.
[Walz 2008] Walz, C.; Cross, N.C.; Van Etten, R.A.; Reiter, A. Comparison of mutated ABL1 and JAK2 as oncogenes and drug targets in myeloproliferative disorders (2008), Leukemia, 22, 1320-1334.
[Barua 2009] Barua, D.; Faeder, J.R.; Haugh, J.M. A bipolar clamp mechanism for activation of Jak-family protein tyrosine kinases (2009), PLoS Comput. Biol., 5, e1000364.
[Vainchenker 2008] Vainchenker, W.; Dusa, A.; Constantinescu, S.N. JAKs in pathology: role of Janus kinases in hematopoietic malignancies and immunodeficiencies (2008), Semin. Cell Dev. Biol., 19, 385-393.
[Moody 2012] Moody, T.W.; Di Florio, A.; Jensen, R.T. PYK-2 is tyrosine phosphorylated after activation of pituitary adenylate cyclase activating polypeptide receptors in lung cancer cells (2012), J. Mol. Neurosci., 48, 660-666.
[Emmons 2012] Emmons, T.L.; Wrightstone, A.D.; Baima, E.T.; Brown, S.; Sommers, C.D.; Hirsch, J.L.; Pegg, L.E.; Weinberg, R.A.; Fischer, H.D.; Wittwer, A.J.; Tomasselli, A.G. Differential kinetics and inhibition of purified recombinant tyrosine kinase 2 (TYK-2) and its catalytic domain JH-1 (2012), Protein Pept. Lett., 19, 485-491.
[Badger 2016] Badger, J.; Grover, P.; Shi, H.; Panjarian, S.B.; Engen, J.R.; Smithgall, T.E.; Makowski, L. c-Abl tyrosine kinase adopts multiple active conformational states in solution (2016), Biochemistry, 55, 3251-3260.